# mini-ykkC regulon

Organism: Jannaschia sp. CCS1
Source: RegPrecise 3
Regulator type: RNA regulatory element
Size: 1 genes in 1 operons
Method: comparative genomics reconstruction; positions are relative to the first gene's start codon

Regulated operons:
- ykkC. Element: CCCGCCGGGACGACC... at -66 (score 41.2). Genes: ykkC (Jann_1290): Quaternary ammonium compound-resistance protein sugE.

Biological process: Multidrug resistance
Regulator family: RF01068
Regulog: mini-ykkC - Rhodobacterales
